Small interfering RNA (siRNA) biogenesis

Organism: Homo sapiens
Source: Reactome R-HSA-426486; GO: siRNA processing (GO:0030422)

Part of: Gene Silencing by RNA

Small interfering RNAs (siRNAs) are 21-25 nucleotide single-stranded RNAs produced by cleavage of longer double-stranded RNAs by the enzyme DICER1 within the RISC loading complex containing DICER1, an Argonaute protein, and either TARBP2 or PRKRA (PACT). Typically the long double-stranded substrates originate from viruses or repetitive elements in the genome and the two strands of the substrate are exactly complementary.
After cleavage by DICER1 the 21-25 nucleotide double-stranded product is loaded into an Argonuate protein (humans contain 4 Argonautes) and rendered single-stranded by a mechanism that is not well characterized.
siRNA-loaded AGO2 is predominantly located at the cytosolic face of the rough endoplasmic reticulum and has also been observed in the nucleus.
Evidence (PubMed): 19165215, 19239886, 15741316, 23511973, 24388755

Steps in order:

(1) Dicer cleaves double-stranded RNA to yield double-stranded siRNA
Double stranded RNA binds the RISC loading complex and DICER1, an RNase III component of the complex, cleaves double-stranded RNAs to yield short double-stranded RNAs of 21-25 nucleotides, duplex siRNAs (small interfering RNAs). SiRNAs are similar to microRNAs (miRNAs) in their final structure but differ from miRNAs in their source: siRNAs are produced from long double stranded RNAs that originate from viruses, transposable elements, centromeric repeats and other repetitive structures.
The RLC as originally characterized contains DICER1, AGO2, and TARBP2 (TRBP). Alternative RLCs appear to contain other Argonaute proteins (AGO1, AGO3, AGO4) rather than AGO2 and PRKRA rather than TARBP2. Diffusion activity of TARBP2 and PRKRA along duplex RNA may enhance processing by DICER1.
Inputs: TARBP2,PRKRA RLC + Double-stranded RNA
Outputs: TARBP2,PRKRA RLC:duplex siRNA
Takes place in: cytosol
Enzyme or catalyst: TARBP2,PRKRA RLC, ribonuclease III activity (active unit: DICER1) (EC 3.1.26.3)
Where:
  TARBP2,PRKRA RLC = any of PACT:DICER1:AGO1,2,3,4, RISC loading complex
  PACT:DICER1:AGO1,2,3,4 = complex of DICER1, Argonaute, PRKRA
  Argonaute = any of AGO2, AGO1, AGO3, AGO4
  RISC loading complex = complex of DICER1, Argonaute, TARBP2
  TARBP2,PRKRA RLC:duplex siRNA = any of PACT:DICER1:AGO1,2,3,4:duplex siRNA, RISC loading complex:duplex siRNA
  PACT:DICER1:AGO1,2,3,4:duplex siRNA = complex of duplex siRNA, PACT:DICER1:AGO1,2,3,4
  RISC loading complex:duplex siRNA = complex of duplex siRNA, RISC loading complex
Evidence (PubMed): 23658827, 16424907, 23661684, 12411505, 17452327, 22163034, 23511973, 11201747, 15973356, 16357216, 16142218, 18178619, 12411504, 20184375, 23251028, 23063653
Followed by: step 2
Leads on, in another pathway, to: Nonendonucleolytic RISC binds exactly matching target RNAs (in Post-transcriptional silencing by small RNAs)

(2) Duplex siRNA is loaded into Argonaute
Following cleavage the duplex siRNA reoriented on DICER1 and then transferred from DICER1 to an Argonaute protein (AGO1, AGO2, AGO3, or AGO4) within the RISC loading complex (RLC).
Inputs: TARBP2,PRKRA RLC:duplex siRNA
Outputs: TARBP2,PRKRA:DICER1:Pre-RISC (siRNA)
Takes place in: cytosol
Where:
  TARBP2,PRKRA:DICER1:Pre-RISC (siRNA) = any of PRKRA:DICER1:Pre-RISC (siRNA), TARBP2:DICER1:Pre-RISC (siRNA)
  PRKRA:DICER1:Pre-RISC (siRNA) = complex of DICER1, PRKRA, pre-RISC (siRNA)
  pre-RISC (siRNA) = any of AGO2:duplex siRNA, AGO1:duplex siRNA, AGO3:duplex siRNA, AGO4:duplex siRNA
  AGO2:duplex siRNA = complex of duplex siRNA, AGO2
  AGO1:duplex siRNA = complex of duplex siRNA, AGO1
  AGO3:duplex siRNA = complex of duplex siRNA, AGO3
  AGO4:duplex siRNA = complex of AGO4, duplex siRNA
  TARBP2:DICER1:Pre-RISC (siRNA) = complex of DICER1, TARBP2, pre-RISC (siRNA)
Evidence (PubMed): 18842624, 23661684, 20972213, 23511973, 15973356, 16357216, 21726814, 18178619, 16142218, 22106413, 19966796, 17531811, 25793518
Followed by: step 4, step 5, step 3

(3) C3PO hydrolyzes cleaved passenger strand
C3PO appears to act as a nuclease that hydrolyzes the passenger strand after cleavage by AGO2. C3PO could also be part of a DICER1-independent pathway for loading AGO2. AGO2 of humans may contain either miRNAs or siRNAs.
The mechanism that selects which strand is retained as the guide RNA is not well understood in humans. Overhanging nucleotides and strength of base-pairing at each end of the input duplex are observed to influence strand selection.
Inputs: AGO2:cleaved duplex siRNA
Outputs: AGO2:siRNA
Takes place in: cytosol
Enzyme or catalyst: C3PO, RNA endonuclease activity
Where:
  AGO2:cleaved duplex siRNA = complex of AGO2, duplex siRNA with cleaved passenger strand
  AGO2:siRNA = complex of siRNA, AGO2
  C3PO = complex of 2 TSNAX, 6 TSN
Evidence (PubMed): 15284456, 18842624, 19401777, 21552258, 17932509, 19966796, 22106413, 17531811, 16271386, 18782830
Leads on, in another pathway, to: Endonucleolytic RISC hydrolyzes target RNAs (in Post-transcriptional silencing by small RNAs); RISC binds inexactly matching target RNAs (in Post-transcriptional silencing by small RNAs)

(4) Removal of siRNA passenger strand
The short double-stranded RNA passed from DICER1 to an Argonaute protein is rendered single-stranded by removal and loss of the passenger strand through a mechanism that is not well characterized. All Argonautes (AGO1 (EIF2C1), AGO2 (EIF2C2), AGO3 (EIF2C3), AGO4 (EIF2C4)) can remove the passenger strand without cleaving it. AGO2 (EIF2C2) possesses endonucleolytic activity and cleaves the passenger strand of siRNAs, which facilitates removal of the passenger strand but is not required (Matranga et al. 2005). RNA helicase A associated with the RISC loading complex can also facilitate removal of the passenger strand.
The mechanism that selects which strand is retained as the guide RNA is not well understood in humans. Overhanging nucleotides and strength of base-pairing at each end of the input duplex are observed to influence strand selection.
Argonaute proteins loaded with miRNAs or siRNAs are predominantly located in association with TARBP2 or PRKRA at the cytosolic face of the rough endoplasmic reticulum in cultured cells.
Inputs: TARBP2,PRKRA:DICER1:Pre-RISC (siRNA)
Outputs: TARBP2,PRKRA:DICER1:RISC (siRNA)
Takes place in: cytosol
Where:
  TARBP2,PRKRA:DICER1:RISC (siRNA) = any of PRKRA:DICER1:RISC (siRNA), TARBP2:DICER1:RISC (siRNA)
  PRKRA:DICER1:RISC (siRNA) = complex of DICER1, RISC (siRNA), PRKRA
  RISC (siRNA) = any of AGO2:siRNA, AGO1:siRNA, AGO3:siRNA, AGO4:siRNA
  AGO1:siRNA = complex of siRNA, AGO1
  AGO3:siRNA = complex of siRNA, AGO3
  AGO4:siRNA = complex of AGO4, siRNA
  TARBP2:DICER1:RISC (siRNA) = complex of DICER1, RISC (siRNA), TARBP2
Evidence (PubMed): 19401777, 17932509, 23661684, 19966796, 22106413, 17531811, 23511973, 18782830, 16271386

(5) AGO2 cleaves passenger strand of duplex siRNA
C3PO appears to act as a nuclease that hydrolyzes the passenger strand after cleavage by AGO2. C3PO could also be part of a DICER1-independent pathway for loading AGO2. AGO2 of humans may contain either miRNAs or siRNAs.
The mechanism that selects which strand is retained as the guide RNA is not well understood in humans. Overhanging nucleotides and strength of base-pairing at each end of the input duplex are observed to influence strand selection.
Inputs: AGO2:duplex siRNA
Outputs: AGO2:cleaved duplex siRNA
Takes place in: cytosol
Enzyme or catalyst: AGO2:duplex siRNA, RNA endonuclease activity
Evidence (PubMed): 15284456, 18842624, 19401777, 21552258, 17932509, 19966796, 22106413, 17531811, 16271386, 18782830

Participating genes (9): AGO1, AGO2, AGO3, AGO4, DICER1, PRKRA, TARBP2, TSN, TSNAX